CYP7A1, cytochrome P450, family 7, subfamily A, polypeptide 1 (Homo sapiens)
============================================================

Lipid-related gene in the LIPID MAPS Proteome Database (LMP000667). Gene ID 1581. UniProt P22680.

Synonyms: CP7A; CYP7; CYPVII
Alternate names: cholesterol 7-alpha-monooxygenase; cytochrome P450 7A1; cholesterol 7-alpha-hydroxylase; cytochrome P450, subfamily VIIA polypeptide 1
Map Location: 8q11-q12
EC Number: 1.14.13.17
Summary: This gene encodes a member of the cytochrome P450 superfamily of enzymes. The cytochrome P450 proteins are monooxygenases which catalyze many reactions involved in drug metabolism and synthesis of cholesterol, steroids and other lipids. This endoplasmic reticulum membrane protein catalyzes the first reaction in the cholesterol catabolic pathway in the liver, which converts cholesterol to bile acids. This reaction is the rate limiting step and the major site of regulation of bile acid synthesis, which is the primary mechanism for the removal of cholesterol from the body. Polymorphisms in the promoter of this gene are associated with defects in bile acid synthesis. [provided by RefSeq, Feb 2010]
Catalytic Activity: Cholesterol + NADPH + O(2) = 7-alpha- hydroxycholesterol + NADP(+) + H(2)O.
Cofactor: Name=heme; Xref=ChEBI
Function: Catalyzes a rate-limiting step in cholesterol catabolism and bile acid biosynthesis by introducing a hydrophilic moiety at position 7 of cholesterol. Important for cholesterol homeostasis.
Induction: Up-regulated by glucose and by cholestyramine. Down- regulated by chenodeoxycholic acid. {ECO
Pathway: Lipid metabolism; bile acid biosynthesis.
Similarity: Belongs to the cytochrome P450 family.
Subcellular Location: Endoplasmic reticulum membrane; Peripheral membrane protein. Microsome membrane; Peripheral membrane protein.
Tissue Specificity: Detected in liver.
KEGG pathways: Bile secretion; PPAR signaling pathway
GO function: cholesterol 7-alpha-monooxygenase activity (ISS); heme binding (IEA); iron ion binding (IEA)
GO process: bile acid biosynthetic process (IDA); bile acid metabolic process (TAS); cellular lipid metabolic process (TAS); cellular response to cholesterol (ISS); cellular response to glucose stimulus (IDA); cholesterol catabolic process (ISS); cholesterol homeostasis (ISS); regulation of bile acid biosynthetic process (IDA); small molecule metabolic process (TAS); sterol metabolic process (TAS); xenobiotic metabolic process (TAS)
GO component: endoplasmic reticulum membrane (TAS); intracellular membrane-bounded organelle (ISS)
Domains: Cytochrome P450; Cytochrome P450, E-class, group IV; Cytochrome P450, cholesterol 7-alpha-monooxygenase-type; Cytochrome P450, conserved site